Candidate Homo sapiens genes, from OCR of the figure and alias matching: BAD, BAX, PTEN, PDK1, TLR4

Caption: Schematic illustration of the PI3K signalling pathway. AKT/PKB, protein kinase B; FOXO, forkhead box O; GPCR, G protein‐coupled receptors; GSK3, glycogen synthase kinase 3; mTORC1, mechanistic target of rapamycin complex 1; mTORC2, mechanistic target of rapamycin complex 2; PDK 1, phosphoinositide‐dependent protein kinase 1; PHLPP, PH domain leucine‐rich repeat protein phosphatases; PI, phosphatidylinositol; PI3,4P2, phosphatidylinositol 3,4‐bisphosphate; PI3K, phosphoinositide 3‐kinase; PI3P, phosphatidylinositol 3‐phosphate; PI4,5P2, phosphatidylinositol 4,5‐bisphosphate; PI4P, phosphatidylinositol 4‐phosphate; PIP3, phosphatidylinositol 3,4,5‐trisphosphate; PP2A, protein phosphatase 2A; PTEN, phosphatase and tensin homologue deleted on chromosome ten; RTK, receptor tyrosine kinases; SHIP, SH2‐domain‐containing inositol 5‐phosphatase; TLR4, toll‐like receptor 4; TSC, tuberous sclerosis complex
Paper: The PI3K/AKT signalling pathway in inflammation, cell death and glial scar formation after traumatic spinal cord injury: Mechanisms and therapeutic opportunities. Xuegang He, et al. Cell Prolif. 2022 Sep;55(9):e13275. PMC9436900, F4
Pathway figure: PI3K/AKT signalling pathway in inflammation, cell death and glial scar formation after traumatic spinal cord injury: Mechanisms and therapeutic opportunities
